MNXR194749: ferredoxin--NADP(+) reductase

Reaction: Enzyme-NADP+ complex (MNXM1100139) = Ferredoxin-NADP+ reductase (MNXM1137184) + NADP(+) (MNXM5)
Not balanced or not checked.
Compounds:
- Enzyme-NADP+ complex (MNXM1100139; sabiorkM:30953)
- Ferredoxin-NADP+ reductase (MNXM1137184; sabiorkM:31411)
- NADP(+) (MNXM5; chebi:58349), C21H25N7O17P3, charge -3, SMILES NC(=O)C1=CC=C[N+]([C@@H]2O[C@H](COP(=O)([O-])OP(=O)([O-])OC[C@H]3O[C@@H](N4C=NC5=C4N=CN=C5N)[C@H](OP(=O)([O-])[O-])[C@@H]3O)[C@@H](O)[C@H]2O)=C1
EC numbers: 1.18.1.2 (ferredoxin--NADP(+) reductase)

The same reaction in each source database:
- SABIO-RK 15283: NADP+ + Ferredoxin-NADP+ reductase = Enzyme-NADP+ complex
